A lipid-related gene of Rattus norvegicus (LIPID MAPS Proteome Database).

EC Number: 6.2.1.3
Summary: may play a role in fatty acid metabolism and biosynthesis of steroid hormone precursors [RGD, Feb 2006]
Catalytic Activity: ATP + a long-chain fatty acid + CoA = AMP + diphosphate + an acyl-CoA
Function: Mediates activation of long-chain fatty acids for both synthesis of cellular lipids, and degradation via beta-oxidation. Able to activate long-chain fatty acids. Can activate diverse saturated, monosaturated and polyunsaturated fatty acids
Induction: Down-regulated by gonadotropin
Similarity: Belongs to the ATP-dependent AMP-binding enzyme family. Bubblegum subfamily
Subcellular Location: Cytoplasm . Cytoplasmic vesicle {ECO:0000250}. Microsome . Endoplasmic reticulum .
Tissue Specificity: Present in testis, at a lower level in brain, and at a very low level in ovary. Not detected in other tissues. tested. Present in Leydig cells of the adult testis and to a lesser degree in the seminiferous tubules in spermatogonia and Sertoli cells (at protein level). {ECO:0000269 PubMed:11381125, ECO:0000269 PubMed:16469493}.
KEGG pathways: Adipocytokine signaling pathway; Fatty acid biosynthesis; Fatty acid degradation; Fatty acid metabolism; Metabolic pathways; PPAR signaling pathway; beta-Oxidation, acyl-CoA synthesis
GO function: ATP binding (IEA); long-chain fatty acid-CoA ligase activity (ISS); very long-chain fatty acid-CoA ligase activity (ISS)
GO process: long-chain fatty acid metabolic process (ISS); ovarian follicle atresia (IEP); response to glucocorticoid (IEA); very long-chain fatty acid metabolic process (ISS)
GO component: cytoplasm (IDA); cytoplasmic vesicle (IEA); endoplasmic reticulum (IEA)
Domains: AMP-binding, conserved site; AMP-dependent synthetase/ligase

This is Acsbg1, acyl-CoA synthetase bubblegum family member 1 (Rattus norvegicus).